an N-(acyl)-sphingosylphosphocholine (cpd40177) in ModelSEED biochemistry

formula C9H19N2O6PR2, charge 0; SMILES *C(=O)N[C@@H](COP(=O)([O-])OCC[N+](C)(C)C)[C@@H](*)O

Synonyms: Ceramide phosphocholine

ChEBI 64583

Formed in:
- an N-(acyl)-sphingosylphosphocholine [inside] <=> an N-(acyl)-sphingosylphosphocholine [outside] (rxn51791)
- H2O [inside] + ATP [inside] + an N-(acyl)-sphingosylphosphocholine [inside] => ADP [inside] + Phosphate [inside] + H+ [inside] + an N-(acyl)-sphingosylphosphocholine [outside] (rxn52290)
Consumed in:
- H2O + an N-(acyl)-sphingosylphosphocholine <=> H+ + Phosphocholine + an N-acyl-sphingoid base (rxn52057)
- an N-(acyl)-sphingosylphosphocholine <=> Choline + an N-(acyl)-sphingosyl-1,3-cyclic phosphate (rxn54907)